RHEA:22388: N(6)-hydroxylysine O-acetyltransferase

Enzyme classification: EC 2.3.1.102, N(6)-hydroxylysine O-acetyltransferase
Equation: N(6)-hydroxy-L-lysine + acetyl-CoA = N(6)-acetyl-N(6)-hydroxy-L-lysine + CoA
Left side:
- N(6)-hydroxy-L-lysine [N6-hydroxy-L-lysine zwitterion]: CHEBI:57820; formula C6H14N2O3, charge 0; SMILES [NH3+][C@@H](CCCCNO)C(=O)[O-]
- acetyl-CoA [acetyl-CoA(4−)]: CHEBI:57288; formula C23H34N7O17P3S, charge -4; SMILES CC(=O)SCCNC(=O)CCNC(=O)[C@H](O)C(C)(C)COP(=O)([O-])OP(=O)([O-])OC[C@H]1O[C@@H](n2cnc3c(N)ncnc32)[C@H](O)[C@@H]1OP(=O)([O-])[O-]
Right side:
- N(6)-acetyl-N(6)-hydroxy-L-lysine [N6-acetyl-N6-hydroxy-L-lysine zwitterion]: CHEBI:58122; formula C8H16N2O4, charge 0; SMILES CC(=O)N(O)CCCC[C@H]([NH3+])C(=O)[O-]
- CoA [coenzyme A(4−)]: CHEBI:57287; formula C21H32N7O16P3S, charge -4; SMILES CC(C)(COP(=O)([O-])OP(=O)([O-])OC[C@H]1O[C@@H](n2cnc3c(N)ncnc32)[C@H](O)[C@@H]1OP(=O)([O-])[O-])[C@@H](O)C(=O)NCCC(=O)NCCS
Reaction SMILES (left to right): [NH3+][C@@H](CCCCNO)C(=O)[O-].CC(=O)SCCNC(=O)CCNC(=O)[C@H](O)C(C)(C)COP(=O)([O-])OP(=O)([O-])OC[C@H]1O[C@@H](N2C=NC3=C2N=CN=C3N)[C@H](O)[C@@H]1OP(=O)([O-])[O-]>>CC(=O)N(O)CCCC[C@H]([NH3+])C(=O)[O-].CC(C)(COP(=O)([O-])OP(=O)([O-])OC[C@H]1O[C@@H](N2C=NC3=C2N=CN=C3N)[C@H](O)[C@@H]1OP(=O)([O-])[O-])[C@@H](O)C(=O)NCCC(=O)NCCS
Status: approved, chemically balanced.
Gene Ontology function: GO:0050133 N6-hydroxylysine O-acetyltransferase activity
Cross-references: MetaCyc N6-HYDROXYLYSINE-O-ACETYLTRANSFERASE-RXN; KEGG R03168

Enzymes curated in Swiss-Prot (1 proteins, 1 organisms):
- Escherichia coli: iucB, N(6)-hydroxylysine O-acetyltransferase (Q47317; experimental; PMID:3521734)

Literature: PMID:3521734, PMID:2935523
